Ncl: innate immunity interactions
Curated in InnateDB. Organism: Mus musculus.

Eed interacts with Ncl (physical association). coimmunoprecipitation, stem cell, embryo, PMID 24457600; affinity chromatography technology, PMID 24457600
Ncl interacts with Gzma (physical association). far western blotting, PMID 1860869